Organism: Homo sapiens
Specific function: Can function as a specific repressor of TGF-beta, activin, and BMP signaling through its interaction with the R-SMAD proteins. Antagonizes TGF-beta-induced cell proliferation arrest.
Domains: LEM (PF03020), MSC (PF09402)

Associated metabolites
TGF-beta

Gene Ontology
Biological process: nuclear envelope organization; negative regulation of transforming growth factor beta receptor signaling pathway; negative regulation of BMP signaling pathway; regulation of intracellular signal transduction; negative regulation of activin receptor signaling pathway
Cellular component: integral component of nuclear inner membrane; nuclear inner membrane; integral to membrane; membrane; nuclear membrane
Molecular function: chromatin DNA binding

References
PMID 18669648, PMID 19690332, PMID 17081983, PMID 17974005, PMID 18220336, PMID 15601644, PMID 15647271, PMID 20068231, PMID 22814378, PMID 23186163, PMID 21269460, PMID 24275569, PMID 21406692, PMID 10671519, PMID 15489854, PMID 16648637, PMID 19438932

Protein: Inner nuclear membrane protein Man1 (gene LEMD3, UniProt Q9Y2U8, HMDBP14557); also called LEM domain-containing protein 3